Glutathionylspermidine (cpd03411) in ModelSEED biochemistry

formula C17H36N6O5S, charge 2, mass 436.0; SMILES [NH3+]CCCC[NH2+]CCCNC(=O)CNC(=O)[C@H](CS)NC(=O)CC[C@H]([NH3+])C(=O)[O-]; InChIKey NEDQLXHBVHSKNV-STQMWFEESA-P

Synonyms: N-[(4S)-4-azaniumyl-4-carboxylatobutanoyl]-L-cysteinyl-N-{3-[(4-azaniumylbutyl)azaniumyl]propyl}glycinamide; N1-(gamma-L-Glutamyl-L-cysteinyl-glycyl)-spermidine; N1-(gamma-L-glutamyl-L-cysteinyl-glycyl)-spermidine; glutathionylspermidinium dication

KEGG C05730; MetaCyc GLUTATHIONYLSPERMIDINE; ChEBI 57835; BiGG gtspmd

Formed in:
- ATP + GSH + Spermidine => ADP + Phosphate + H+ + Glutathionylspermidine (rxn01403, EC 6.3.1.8, 6.3.1.9)
- H2O + TSH <=> GSH + Glutathionylspermidine (rxn12040, EC 3.5.1.-)
Consumed in:
- H2O + Glutathionylspermidine <=> GSH + Spermidine (rxn01404, EC 3.5.1.-, 3.5.1.78)
- ATP + GSH + Glutathionylspermidine => ADP + Phosphate + H+ + TSH (rxn02706, EC 6.3.1.9)